Reaction: 1,2-Diacyl-sn-glycerol(14:0/20:5(5Z,8Z,11Z,14Z,17Z)) (MNXM1091508) + Phosphatidylethanolamine(20:5(5Z,8Z,11Z,14Z,17Z)/18:2(9Z,12Z)) (MNXM1093904) = 1-20:5(5Z,8Z,11Z,14Z,17Z)-2-lysophosphatidylethanolamine (MNXM1091657) + Triacylglycerol (14:0/20:5(5Z,8Z,11Z,14Z,17Z)/18:2(9Z,12Z)) (MNXM1094166)
Not balanced or not checked.
Compounds:
- 1,2-Diacyl-sn-glycerol(14:0/20:5(5Z,8Z,11Z,14Z,17Z)) (MNXM1091508; biggM:12dgr140205n3)
- Phosphatidylethanolamine(20:5(5Z,8Z,11Z,14Z,17Z)/18:2(9Z,12Z)) (MNXM1093904; biggM:pe205n3182n6)
- 1-20:5(5Z,8Z,11Z,14Z,17Z)-2-lysophosphatidylethanolamine (MNXM1091657; biggM:1agpe205)
- Triacylglycerol (14:0/20:5(5Z,8Z,11Z,14Z,17Z)/18:2(9Z,12Z)) (MNXM1094166; biggM:tag140205n3182n6)

The same reaction in each source database:
- BiGG: 1-20:5(5Z,8Z,11Z,14Z,17Z)-2-lysophosphatidylethanolamine + Triacylglycerol (14:0/20:5(5Z,8Z,11Z,14Z,17Z)/18:2(9Z,12Z)) = 1,2-Diacyl-sn-glycerol(14:0/20:5(5Z,8Z,11Z,14Z,17Z)) + Phosphatidylethanolamine(20:5(5Z,8Z,11Z,14Z,17Z)/18:2(9Z,12Z))

Names: Phospholipid: diacylglycerol acyltransferase (14:0/20:5(5Z,8Z,11Z,14Z,17Z)/18:2(9Z,12Z))

Source identifiers: BiGG PLDAGAT_MYRS_EPA_LNA_PE_15_c
MetaNetX MNXR161689
